Reaction: 10-hydroperoxy-H4-neuroprostane + 4 14-peroxy-docosahexaenoate + 2 H2O = 5 (4Z,7Z,10Z,13Z,16Z,19Z)-docosahexaenoate + 7 O2
Not balanced or not checked.
Compounds:
- 10-hydroperoxy-H4-neuroprostane (MNXM163636; biggM:CE6447), C22H31O6, charge -1, SMILES CCC=CC[C@H]1C2CC(OO2)[C@H]1/C=C/[C@H](C/C=C\C/C=C\CCC(=O)[O-])OO
- 14-peroxy-docosahexaenoate (MNXM163646; biggM:CE6429)
- H2O (WATER; mnx:WATER), H2O, charge 0, SMILES [H]O[H]
- (4Z,7Z,10Z,13Z,16Z,19Z)-docosahexaenoate (MNXM7161; chebi:77016), C22H31O2, charge -1, SMILES CC/C=C\C/C=C\C/C=C\C/C=C\C/C=C\C/C=C\CCC(=O)[O-]
- O2 (MNXM735438; chebi:15379), O2, charge 0, SMILES O=O

The same reaction in each source database:
- BiGG: 2 H2O H2O + 4 14-peroxy-docosahexaenoate + 10-hydroperoxy-H4-neuroprostane = 7 O2 O2 + 5 Cervonic acid, C22:6 n-3

Names: RE2858

Source identifiers: BiGG RE2858C
MetaNetX MNXR103735
